Microbial metabolism in diverse environments (part 1 of 14)
KEGG reference pathway map01120
Class: Pathway map

## 3-Hydroxypropionate bi-cycle (module M00376)
(1) Acetyl-CoA <=> Malonyl-CoA. Reaction R00742: ATP + Acetyl-CoA + HCO3- <=> ADP + Orthophosphate + Malonyl-CoA [EC 6.4.1.2]. Catalysed by acetyl-CoA carboxylase / biotin carboxylase 2 (ACACB, K01946); acetyl-CoA carboxylase, biotin carboxylase subunit (accC, K01961); acetyl-CoA carboxylase carboxyl transferase subunit alpha (accA, K01962); acetyl-CoA carboxylase carboxyl transferase subunit beta (accD, K01963); acetyl-CoA/propionyl-CoA carboxylase (K01964); acetyl-CoA carboxylase biotin carboxyl carrier protein (accB, bccP, K02160); acetyl-CoA carboxylase / biotin carboxylase 1 (ACACA, K11262); acetyl-CoA/propionyl-CoA/long-chain acyl-CoA carboxylase, biotin carboxylase, biotin carboxyl carrier protein (bccA, pccA, K11263); acetyl-CoA/propionyl-CoA carboxylase (K15036); biotin carboxyl carrier protein (K15037); acetyl-CoA/propionyl-CoA carboxylase carboxyl transferase subunit (accD6, K18472); acetyl-CoA/propionyl-CoA carboxylase (K18603); acetyl-CoA/propionyl-CoA carboxylase (K18604); biotin carboxyl carrier protein (K18605); acetyl-CoA/propionyl-CoA carboxylase carboxyl transferase subunit (pccB, K19312); acetyl-CoA/propionyl-CoA carboxylase, PccX subunit (pccX, K22568).
(2) Malonyl-CoA <=> 3-Oxopropanoate. Reaction R00740: 3-Oxopropanoate + CoA + NADP+ <=> Malonyl-CoA + NADPH + H+ [EC 1.2.1.75]. Catalysed by malonyl-CoA reductase / 3-hydroxypropionate dehydrogenase (NADP+) (mcr, K14468); malonyl-CoA/succinyl-CoA reductase (NADPH) (K15017).
(3) 3-Oxopropanoate <=> 3-Hydroxypropanoate. Reaction R09289: 3-Hydroxypropanoate + NADP+ <=> 3-Oxopropanoate + NADPH + H+ [EC 1.1.1.298, 1.1.1.-]. Catalysed by malonyl-CoA reductase / 3-hydroxypropionate dehydrogenase (NADP+) (mcr, K14468); 3-hydroxypropionate dehydrogenase (NADP+) (K15039); malonic semialdehyde reductase (K18602).
(4) 3-Hydroxypropanoate <=> 3-Hydroxypropionyl-CoA. Reaction R09286: 3-Hydroxypropionyl-CoA + Diphosphate + AMP <=> 3-Hydroxypropanoate + CoA + ATP [EC 6.2.1.36]. Catalysed by acrylyl-CoA reductase (NADPH) / 3-hydroxypropionyl-CoA dehydratase / 3-hydroxypropionyl-CoA synthetase (K14469); 3-hydroxypropionyl-coenzyme A synthetase (K15018).
(5) 3-Hydroxypropionyl-CoA <=> Propenoyl-CoA. Reaction R03045: 3-Hydroxypropionyl-CoA <=> Propenoyl-CoA + H2O [EC 4.2.1.116, 4.2.1.17, 4.2.1.-]. Catalysed by enoyl-CoA hydratase (paaF, echA, K01692); 3-hydroxyacyl-CoA dehydrogenase / enoyl-CoA hydratase / 3-hydroxybutyryl-CoA epimerase (fadJ, K01782); 3-hydroxyacyl-CoA dehydrogenase / enoyl-CoA hydratase / 3-hydroxybutyryl-CoA epimerase / enoyl-CoA isomerase (fadB, K01825); enoyl-CoA hydratase (ECHS1, K07511); enoyl-CoA hydratase / 3-hydroxyacyl-CoA dehydrogenase / 3,2-trans-enoyl-CoA isomerase (EHHADH, K07514); enoyl-CoA hydratase / long-chain 3-hydroxyacyl-CoA dehydrogenase (HADHA, K07515); acrylyl-CoA reductase (NADPH) / 3-hydroxypropionyl-CoA dehydratase / 3-hydroxypropionyl-CoA synthetase (K14469); 3-hydroxypropionyl-coenzyme A dehydratase (K15019).
(6) Propenoyl-CoA <=> Propanoyl-CoA. Reaction R00919: Propanoyl-CoA + NADP+ <=> Propenoyl-CoA + NADPH + H+ [EC 1.3.1.84, 1.3.1.-]. Catalysed by acrylyl-CoA reductase (NADPH) / 3-hydroxypropionyl-CoA dehydratase / 3-hydroxypropionyl-CoA synthetase (K14469); acryloyl-coenzyme A reductase (K15020); acrylyl-CoA reductase (NADPH) (acuI, K19745).
(7) Propanoyl-CoA <=> (S)-Methylmalonyl-CoA. Reaction R01859: ATP + Propanoyl-CoA + HCO3- <=> ADP + Orthophosphate + (S)-Methylmalonyl-CoA [EC 6.4.1.3]. Catalysed by acetyl-CoA/propionyl-CoA carboxylase (K01964); propionyl-CoA carboxylase alpha subunit (PCCA, pccA, K01965); propionyl-CoA carboxylase beta subunit (PCCB, pccB, K01966); acetyl-CoA/propionyl-CoA/long-chain acyl-CoA carboxylase, biotin carboxylase, biotin carboxyl carrier protein (bccA, pccA, K11263); acetyl-CoA/propionyl-CoA carboxylase (K15036); biotin carboxyl carrier protein (K15037); propionyl-CoA carboxylase (K15052); acetyl-CoA/propionyl-CoA carboxylase carboxyl transferase subunit (accD6, K18472); acetyl-CoA/propionyl-CoA carboxylase (K18603); acetyl-CoA/propionyl-CoA carboxylase (K18604); biotin carboxyl carrier protein (K18605); acetyl-CoA/propionyl-CoA carboxylase carboxyl transferase subunit (pccB, K19312); acetyl-CoA/propionyl-CoA carboxylase, PccX subunit (pccX, K22568); propionyl-CoA/long-chain acyl-CoA carboxylase carboxyl transferase subunit (accD5, K27094); acyl-CoA carboxylase epsilon subunit (accE5, accE, K27095).
(8) (S)-Methylmalonyl-CoA <=> (R)-Methylmalonyl-CoA. Reaction R02765: (R)-Methylmalonyl-CoA <=> (S)-Methylmalonyl-CoA [EC 5.1.99.1]. Catalysed by methylmalonyl-CoA/ethylmalonyl-CoA epimerase (MCEE, epi, K05606).
(9) Reaction R00833: (R)-Methylmalonyl-CoA <=> Succinyl-CoA [EC 5.4.99.2]. Catalysed by methylmalonyl-CoA mutase (MUT, K01847); methylmalonyl-CoA mutase, N-terminal domain (mcmA1, K01848); methylmalonyl-CoA mutase, C-terminal domain (mcmA2, K01849).
(10) Succinyl-CoA <=> Succinate. Reaction R00406: Succinyl-CoA + (S)-Malate <=> Succinate + L-Malyl-CoA [EC 2.8.3.22]. Catalysed by succinyl-CoA:(S)-malate CoA-transferase subunit A (smtA1, K14471); succinyl-CoA:(S)-malate CoA-transferase subunit B (smtB, K14472).
(11) Succinate <=> Fumarate. Reaction R02164: Quinone + Succinate <=> Hydroquinone + Fumarate [EC 1.3.5.1]. Catalysed by succinate dehydrogenase flavoprotein subunit (frdA, fdrA, K00233); succinate dehydrogenase (ubiquinone) flavoprotein subunit (SDHA, SDH1, K00234); succinate dehydrogenase (ubiquinone) iron-sulfur subunit (SDHB, SDH2, K00235); succinate dehydrogenase (ubiquinone) cytochrome b560 subunit (SDHC, SDH3, K00236); succinate dehydrogenase (ubiquinone) membrane anchor subunit (SDHD, SDH4, K00237); succinate dehydrogenase flavoprotein subunit (sdhA, frdA, K00239); succinate dehydrogenase iron-sulfur subunit (sdhB, frdB, K00240); succinate dehydrogenase cytochrome b subunit (sdhC, frdC, K00241); succinate dehydrogenase membrane anchor subunit (sdhD, frdD, K00242); succinate dehydrogenase flavoprotein subunit (frdA, K00244); succinate dehydrogenase iron-sulfur subunit (frdB, K00245); succinate dehydrogenase subunit C (frdC, K00246); succinate dehydrogenase subunit D (frdD, K00247); succinate dehydrogenase subunit D (sdhD, frdD, K18859); succinate dehydrogenase subunit D (sdhD, frdD, K18860); succinate dehydrogenase (ubiquinone) subunit 4 (SDH4, K25801); succinate dehydrogenase iron-sulfur subunit (frdB, fdrB, K25995); succinate dehydrogenase subunit C (frdC, fdrC, K25996).
(12) Fumarate <=> (S)-Malate. Reaction R01082: (S)-Malate <=> Fumarate + H2O [EC 4.2.1.2]. Catalysed by fumarate hydratase D (fumD, K01675); fumarate hydratase, class I (fumA, fumB, K01676); fumarate hydratase subunit alpha (fumA, K01677); fumarate hydratase subunit beta (fumB, K01678); fumarate hydratase, class II (fumC, FH, K01679); fumarate hydratase E (fumE, K01774).
(13) (S)-Malate <=> L-Malyl-CoA. Reaction R00406 (smtA1, smtB), as in step 10 of module M00376.
(14) Reaction R00473: L-Malyl-CoA <=> Acetyl-CoA + Glyoxylate [EC 4.1.3.24]. Catalysed by malyl-CoA/(S)-citramalyl-CoA lyase (mcl, K08691); bifunctional (S)-malyl-CoA lyase/thioesterase (aceB, K19282).
(15) From the product of step 6: Propanoyl-CoA <=> L-erythro-3-Methylmalyl-CoA. Reaction R00934: Propanoyl-CoA + Glyoxylate <=> L-erythro-3-Methylmalyl-CoA [EC 4.1.3.24]. Catalysed by malyl-CoA/(S)-citramalyl-CoA lyase (mcl, K08691); beta-methylmalyl-CoA/(S)-malyl-CoA lyase (mcl, K19281).
(16) L-erythro-3-Methylmalyl-CoA <=> 2-Methylfumaryl-CoA. Reaction R05076: L-erythro-3-Methylmalyl-CoA <=> 2-Methylfumaryl-CoA + H2O [EC 4.2.1.148]. Catalysed by 2-methylfumaryl-CoA hydratase (mch, mcd, K14449).
(17) Reaction R09283: 2-Methylfumaryl-CoA <=> 3-Methylfumaryl-CoA [EC 5.4.1.3]. Catalysed by 2-methylfumaryl-CoA isomerase (mct, K14470).
(18) 3-Methylfumaryl-CoA <=> (3S)-Citramalyl-CoA. Reaction R09282: 3-Methylfumaryl-CoA + H2O <=> (3S)-Citramalyl-CoA [EC 4.2.1.153]. Catalysed by 3-methylfumaryl-CoA hydratase (meh, K09709).
(19) Reaction R00237: (3S)-Citramalyl-CoA <=> Acetyl-CoA + Pyruvate [EC 4.1.3.25]. Catalysed by malyl-CoA/(S)-citramalyl-CoA lyase (mcl, K08691).

## Hydroxypropionate-hydroxybutylate cycle (module M00375)
(1) Acetyl-CoA <=> Malonyl-CoA. Reaction R00742 (ACACB, accC, accA, accD, acetyl-CoA/propionyl-CoA carboxylase, accB, ACACA, bccA, biotin carboxyl carrier protein, accD6, pccB, pccX), as in step 1 of module M00376.
(2) Malonyl-CoA <=> 3-Oxopropanoate. Reaction R00740 (mcr, malonyl-CoA/succinyl-CoA reductase (NADPH)), as in step 2 of module M00376.
(3) 3-Oxopropanoate <=> 3-Hydroxypropanoate. Reaction R09289 (mcr, 3-hydroxypropionate dehydrogenase (NADP+), malonic semialdehyde reductase), as in step 3 of module M00376.
(4) 3-Hydroxypropanoate <=> 3-Hydroxypropionyl-CoA. Reaction R09286 (acrylyl-CoA reductase (NADPH) / 3-hydroxypropionyl-CoA dehydratase / 3-hydroxypropionyl-CoA synthetase, 3-hydroxypropionyl-coenzyme A synthetase), as in step 4 of module M00376.
(5) 3-Hydroxypropionyl-CoA <=> Propenoyl-CoA. Reaction R03045 (paaF, fadJ, fadB, ECHS1, EHHADH, HADHA, acrylyl-CoA reductase (NADPH) / 3-hydroxypropionyl-CoA dehydratase / 3-hydroxypropionyl-CoA synthetase, 3-hydroxypropionyl-coenzyme A dehydratase), as in step 5 of module M00376.
(6) Propenoyl-CoA <=> Propanoyl-CoA. Reaction R00919 (acrylyl-CoA reductase (NADPH) / 3-hydroxypropionyl-CoA dehydratase / 3-hydroxypropionyl-CoA synthetase, acryloyl-coenzyme A reductase, acuI), as in step 6 of module M00376.
(7) Propanoyl-CoA <=> (S)-Methylmalonyl-CoA. Reaction R01859 (acetyl-CoA/propionyl-CoA carboxylase, PCCA, PCCB, bccA, biotin carboxyl carrier protein, propionyl-CoA carboxylase, accD6, pccB, pccX, accD5, accE5), as in step 7 of module M00376.
(8) (S)-Methylmalonyl-CoA <=> (R)-Methylmalonyl-CoA. Reaction R02765 (MCEE), as in step 8 of module M00376.
(9) (R)-Methylmalonyl-CoA <=> Succinyl-CoA. Reaction R00833 (MUT, mcmA1, mcmA2), as in step 9 of module M00376.
(10) Succinyl-CoA <=> Succinate semialdehyde. Reaction R09280: Succinyl-CoA + NADPH + H+ <=> Succinate semialdehyde + NADP+ + CoA [EC 1.2.1.76]. Catalysed by malonyl-CoA/succinyl-CoA reductase (NADPH) (K15017); succinyl-CoA reductase (K15038).
(11) Succinate semialdehyde <=> 4-Hydroxybutanoic acid. Reaction R09281: 4-Hydroxybutanoic acid + NADP+ <=> Succinate semialdehyde + H+ + NADPH [EC 1.1.1.-]. Catalysed by succinate semialdehyde reductase (NADPH) (K14465); glyoxylate/succinic semialdehyde reductase (GLYR, K18121).
(12) 4-Hydroxybutanoic acid <=> 4-Hydroxybutyryl-CoA. Reaction R09279: 4-Hydroxybutanoic acid + ATP + CoA <=> 4-Hydroxybutyryl-CoA + AMP + Diphosphate [EC 6.2.1.40]. Catalysed by 4-hydroxybutyrate---CoA ligase (AMP-forming) (K14466); 4-hydroxybutyrate---CoA ligase (AMP-forming) (4hbl, K14467); 4-hydroxybutyrate---CoA ligase (AMP-forming) (K18861); 4-hydroxybutyrate---CoA ligase (AMP-forming) (K25774).
(13) 4-Hydroxybutyryl-CoA <=> Crotonoyl-CoA. Reaction R10782: 4-Hydroxybutyryl-CoA <=> Crotonoyl-CoA + H2O [EC 4.2.1.120]. Catalysed by 4-hydroxybutyryl-CoA dehydratase / vinylacetyl-CoA-Delta-isomerase (abfD, K14534).
(14) Crotonoyl-CoA <=> (S)-3-Hydroxybutanoyl-CoA. Reaction R03026: (S)-3-Hydroxybutanoyl-CoA <=> Crotonoyl-CoA + H2O [EC 4.2.1.150, 4.2.1.17]. Catalysed by enoyl-CoA hydratase (paaF, echA, K01692); 3-hydroxyacyl-CoA dehydrogenase / enoyl-CoA hydratase / 3-hydroxybutyryl-CoA epimerase (fadJ, K01782); 3-hydroxyacyl-CoA dehydrogenase / enoyl-CoA hydratase / 3-hydroxybutyryl-CoA epimerase / enoyl-CoA isomerase (fadB, K01825); enoyl-CoA hydratase (ECHS1, K07511); enoyl-CoA hydratase / 3-hydroxyacyl-CoA dehydrogenase / 3,2-trans-enoyl-CoA isomerase (EHHADH, K07514); enoyl-CoA hydratase / long-chain 3-hydroxyacyl-CoA dehydrogenase (HADHA, K07515); enoyl-CoA hydratase (fadB, K13767); enoyl-CoA hydratase / 3-hydroxyacyl-CoA dehydrogenase (K15016).
(15) (S)-3-Hydroxybutanoyl-CoA <=> Acetoacetyl-CoA. Reaction R01975: (S)-3-Hydroxybutanoyl-CoA + NAD+ <=> Acetoacetyl-CoA + NADH + H+ [EC 1.1.1.35]. Catalysed by 3-hydroxyacyl-CoA dehydrogenase (HADH, K00022); 3-hydroxyacyl-CoA dehydrogenase / enoyl-CoA hydratase / 3-hydroxybutyryl-CoA epimerase (fadJ, K01782); 3-hydroxyacyl-CoA dehydrogenase / enoyl-CoA hydratase / 3-hydroxybutyryl-CoA epimerase / enoyl-CoA isomerase (fadB, K01825); enoyl-CoA hydratase / 3-hydroxyacyl-CoA dehydrogenase / 3,2-trans-enoyl-CoA isomerase (EHHADH, K07514); 3-hydroxyacyl-CoA dehydrogenase (fadN, K07516); enoyl-CoA hydratase / 3-hydroxyacyl-CoA dehydrogenase (K15016).
(16) Acetoacetyl-CoA <=> Acetyl-CoA. Reaction R00238: 2 Acetyl-CoA <=> CoA + Acetoacetyl-CoA [EC 2.3.1.16, 2.3.1.9]. Catalysed by acetyl-CoA C-acetyltransferase (ACAT, atoB, K00626); acetyl-CoA acyltransferase (fadA, fadI, K00632).

## Catechol meta-cleavage, catechol => acetyl-CoA / 4-methylcatechol => propanoyl-CoA (module M00569)
(1) Catechol <=> 2-Hydroxymuconate semialdehyde. Reaction R00816: Catechol + Oxygen <=> 2-Hydroxymuconate semialdehyde [EC 1.13.11.2]. Catalysed by catechol 2,3-dioxygenase (dmpB, xylE, K00446); catechol 2,3-dioxygenase (catE, K07104).
(2) 2-Hydroxymuconate semialdehyde <=> 2-Hydroxymuconate. Reaction R02762: 2-Hydroxymuconate semialdehyde + NAD+ + H2O <=> 2-Hydroxymuconate + NADH + H+ [EC 1.2.1.85]. Catalysed by aminomuconate-semialdehyde/2-hydroxymuconate-6-semialdehyde dehydrogenase (dmpC, xylG, K10217).
(3) Reaction R03966: 2-Hydroxymuconate <=> gamma-Oxalocrotonate [EC 5.3.2.6]. Catalysed by 4-oxalocrotonate tautomerase (praC, xylH, K01821).
(4) gamma-Oxalocrotonate <=> 2-Hydroxy-2,4-pentadienoate. Reaction R02602: gamma-Oxalocrotonate <=> 2-Hydroxy-2,4-pentadienoate + CO2 [EC 4.1.1.77]. Catalysed by 2-oxo-3-hexenedioate decarboxylase (dmpH, xylI, K01617).
Alternative to steps 2-4: 2-Hydroxymuconate semialdehyde <=> 2-Hydroxy-2,4-pentadienoate. Reaction R02604: 2-Hydroxy-2,4-pentadienoate + Formate <=> 2-Hydroxymuconate semialdehyde + H2O [EC 3.7.1.9]. Catalysed by 2-hydroxymuconate-semialdehyde hydrolase (dmpD, xylF, K10216).
(5) 2-Hydroxy-2,4-pentadienoate <=> 4-Hydroxy-2-oxopentanoate. Reaction R02601: 2-Hydroxy-2,4-pentadienoate + H2O <=> 4-Hydroxy-2-oxopentanoate [EC 4.2.1.80]. Catalysed by 2-keto-4-pentenoate hydratase (mhpD, K02554); 2-oxopent-4-enoate/cis-2-oxohex-4-enoate hydratase (bphH, xylJ, K18364).
(6) 4-Hydroxy-2-oxopentanoate <=> Pyruvate + Acetaldehyde. Reaction R00750: Acetaldehyde + Pyruvate <=> 4-Hydroxy-2-oxopentanoate [EC 4.1.3.39]. Catalysed by 4-hydroxy 2-oxovalerate aldolase (mhpE, K01666); 4-hydroxy-2-oxovalerate/4-hydroxy-2-oxohexanoate aldolase (bphI, xylK, K18365).
(7) Acetaldehyde <=> Acetyl-CoA. Reaction R00228: Acetaldehyde + CoA + NAD+ <=> Acetyl-CoA + NADH + H+ [EC 1.2.1.10]. Catalysed by acetaldehyde dehydrogenase (acetylating) (K00132); aldehyde dehydrogenase (eutE, K04021); acetaldehyde dehydrogenase / alcohol dehydrogenase (adhE, K04072); acetaldehyde dehydrogenase (mhpF, K04073); acetaldehyde/propanal dehydrogenase (bphJ, xylQ, K18366).
(8) New starting compound: 4-Methylcatechol <=> 2-Hydroxy-5-methyl-cis,cis-muconic semialdehyde. Reaction R05295: 4-Methylcatechol + Oxygen <=> 2-Hydroxy-5-methyl-cis,cis-muconic semialdehyde [EC 1.13.11.2]. Catalysed by catechol 2,3-dioxygenase (dmpB, xylE, K00446); catechol 2,3-dioxygenase (catE, K07104).
(9) 2-Hydroxy-5-methyl-cis,cis-muconic semialdehyde <=> 2-Hydroxy-5-methyl-cis,cis-muconate. Reaction R05353: 2-Hydroxy-5-methyl-cis,cis-muconic semialdehyde + NAD+ + H2O <=> 2-Hydroxy-5-methyl-cis,cis-muconate + NADH + H+ [EC 1.2.1.85]. Catalysed by aminomuconate-semialdehyde/2-hydroxymuconate-6-semialdehyde dehydrogenase (dmpC, xylG, K10217).
(10) Reaction R05389: 2-Hydroxy-5-methyl-cis,cis-muconate <=> 2-Oxo-5-methyl-cis-muconate [EC 5.3.2.6]. Catalysed by 4-oxalocrotonate tautomerase (praC, xylH, K01821).
(11) 2-Oxo-5-methyl-cis-muconate <=> 2-Hydroxy-cis-hex-2,4-dienoate. Reaction R05374: 2-Oxo-5-methyl-cis-muconate <=> 2-Hydroxy-cis-hex-2,4-dienoate + CO2 [EC 4.1.1.77]. Catalysed by 2-oxo-3-hexenedioate decarboxylase (dmpH, xylI, K01617).
Alternative to steps 9-11: 2-Hydroxy-5-methyl-cis,cis-muconic semialdehyde <=> 2-Hydroxy-cis-hex-2,4-dienoate. Reaction R05865: 2-Hydroxy-5-methyl-cis,cis-muconic semialdehyde + H2O <=> Formate + 2-Hydroxy-cis-hex-2,4-dienoate [EC 3.7.1.9]. Catalysed by 2-hydroxymuconate-semialdehyde hydrolase (dmpD, xylF, K10216).
(12) 2-Hydroxy-cis-hex-2,4-dienoate <=> 4-Hydroxy-2-oxohexanoic acid. Reaction R05864: 2-Hydroxy-cis-hex-2,4-dienoate + H2O <=> 4-Hydroxy-2-oxohexanoic acid [EC 4.2.1.132]. Catalysed by 2-oxopent-4-enoate/cis-2-oxohex-4-enoate hydratase (bphH, xylJ, K18364).
(13) 4-Hydroxy-2-oxohexanoic acid <=> Pyruvate + Propanal. Reaction R05298: Propanal + Pyruvate <=> 4-Hydroxy-2-oxohexanoic acid [EC 4.1.3.43]. Catalysed by 4-hydroxy-2-oxovalerate/4-hydroxy-2-oxohexanoate aldolase (bphI, xylK, K18365).
(14) Propanal <=> Propanoyl-CoA. Reaction R09097: Propanal + NAD+ + CoA <=> Propanoyl-CoA + NADH + H+ [EC 1.2.1.87]. Catalysed by acetaldehyde/propanal dehydrogenase (bphJ, xylQ, K18366).

## Reductive citrate cycle (Arnon-Buchanan cycle) (module M00173)
(1) Acetyl-CoA <=> Pyruvate. Reaction R01196: 2 Reduced ferredoxin + Acetyl-CoA + CO2 + 2 H+ <=> 2 Oxidized ferredoxin + Pyruvate + CoA [EC 1.2.7.1, 1.2.7.11]. Catalysed by pyruvate ferredoxin oxidoreductase alpha subunit (porA, K00169); pyruvate ferredoxin oxidoreductase beta subunit (porB, K00170); pyruvate ferredoxin oxidoreductase delta subunit (porD, K00171); pyruvate ferredoxin oxidoreductase gamma subunit (porC, porG, K00172); 2-oxoglutarate/2-oxoacid ferredoxin oxidoreductase subunit alpha (korA, oorA, K00174); 2-oxoglutarate/2-oxoacid ferredoxin oxidoreductase subunit beta (korB, oorB, K00175); 2-oxoisovalerate/pyruvate ferredoxin oxidoreductase gamma subunit (vorG, porG, K00189); pyruvate-ferredoxin/flavodoxin oxidoreductase (por, nifJ, K03737). Alternatively: Reaction R10866: Pyruvate + CoA + Oxidized flavodoxin <=> Acetyl-CoA + CO2 + Reduced flavodoxin [EC 1.2.8.1, 1.2.7.-]. Catalysed by pyruvate-ferredoxin/flavodoxin oxidoreductase (por, nifJ, K03737); pyruvate synthase (flavodoxin) subunit A (porA, K28726); pyruvate synthase (flavodoxin) subunit B (porB, K28727); pyruvate synthase (flavodoxin) subunit C (porC, K28728); pyruvate synthase (flavodoxin) subunit D (porD, K28729).
(2) Pyruvate <=> Phosphoenolpyruvate. Reaction R00199: ATP + Pyruvate + H2O <=> AMP + Phosphoenolpyruvate + Orthophosphate [EC 2.7.9.2]. Catalysed by pyruvate, water dikinase (pps, ppsA, K01007). Alternatively: Reaction R00206: ATP + Pyruvate + Orthophosphate <=> AMP + Phosphoenolpyruvate + Diphosphate [EC 2.7.9.1]. Catalysed by pyruvate, orthophosphate dikinase (ppdK, K01006).
(3) Phosphoenolpyruvate <=> Oxaloacetate. Reaction R00345: Orthophosphate + Oxaloacetate <=> H2O + Phosphoenolpyruvate + CO2 [EC 4.1.1.31]. Catalysed by phosphoenolpyruvate carboxylase (ppc, K01595).
Alternative to steps 2-3: Pyruvate <=> Oxaloacetate. Reaction R00344: ATP + Pyruvate + HCO3- <=> ADP + Orthophosphate + Oxaloacetate [EC 6.4.1.1]. Catalysed by pyruvate carboxylase (PC, pyc, K01958); pyruvate carboxylase subunit A (pycA, K01959); pyruvate carboxylase subunit B (pycB, K01960).
(4) Oxaloacetate <=> (S)-Malate. Reaction R00342: (S)-Malate + NAD+ <=> Oxaloacetate + NADH + H+ [EC 1.1.1.299, 1.1.1.37]. Catalysed by malate dehydrogenase (mdh, K00024); malate dehydrogenase (MDH1, K00025); malate dehydrogenase (MDH2, K00026).
(5) (S)-Malate <=> Fumarate. Reaction R01082 (fumD, fumA, fumB, fumC, fumE), as in step 12 of module M00376.
(6) Fumarate <=> Succinate. Reaction R02164 (frdA, SDHA, SDHB, SDHC, SDHD, sdhA, sdhB, sdhC, sdhD, frdB, frdC, frdD, SDH4), as in step 11 of module M00376. Alternatively: Reaction R00402: Succinate + NAD+ <=> Fumarate + NADH + H+ [EC 1.3.1.6]. Catalysed by NADH-dependent fumarate reductase subunit A (frdA, K18556); NADH-dependent fumarate reductase subunit B (frdB, K18557); NADH-dependent fumarate reductase subunit C (frdC, K18558); NADH-dependent fumarate reductase subunit D (frdD, K18559); NADH-dependent fumarate reductase subunit E (frdE, K18560); fumarate reductase (NADH) (frd, K28482).
(7) Succinate <=> Succinyl-CoA. Reaction R00405: ATP + Succinate + CoA <=> ADP + Orthophosphate + Succinyl-CoA [EC 6.2.1.5]. Catalysed by succinyl-CoA synthetase alpha subunit (sucD, K01902); succinyl-CoA synthetase beta subunit (sucC, K01903).
(8) Succinyl-CoA <=> 2-Oxoglutarate. Reaction R01197: 2 Reduced ferredoxin + Succinyl-CoA + CO2 + 2 H+ <=> 2 Oxidized ferredoxin + 2-Oxoglutarate + CoA [EC 1.2.7.11, 1.2.7.3]. Catalysed by 2-oxoglutarate/2-oxoacid ferredoxin oxidoreductase subunit alpha (korA, oorA, K00174); 2-oxoglutarate/2-oxoacid ferredoxin oxidoreductase subunit beta (korB, oorB, K00175); 2-oxoglutarate ferredoxin oxidoreductase subunit delta (korD, oorD, K00176); 2-oxoglutarate ferredoxin oxidoreductase subunit gamma (korC, oorC, K00177).
(9) 2-Oxoglutarate <=> Isocitrate. Reaction R00267: Isocitrate + NADP+ <=> 2-Oxoglutarate + CO2 + NADPH + H+ [EC 1.1.1.42]. Catalysed by isocitrate dehydrogenase (IDH1, IDH2, K00031).
(10) Isocitrate <=> cis-Aconitate. Reaction R01900: Isocitrate <=> cis-Aconitate + H2O [EC 4.2.1.3]. Catalysed by aconitate hydratase (ACO, K01681); aconitate hydratase 2 / 2-methylisocitrate dehydratase (acnB, K01682); aconitate hydratase A / 2-methylisocitrate dehydratase (acnA, K27802).
(11) cis-Aconitate <=> Citrate. Reaction R01325: Citrate <=> cis-Aconitate + H2O [EC 4.2.1.3]. Catalysed by aconitate hydratase (ACO, K01681); aconitate hydratase 2 / 2-methylisocitrate dehydratase (acnB, K01682); aconitate hydratase A / 2-methylisocitrate dehydratase (acnA, K27802).
(12) Citrate <=> (3S)-Citryl-CoA. Reaction R01322: ATP + Citrate + CoA <=> ADP + Orthophosphate + (3S)-Citryl-CoA [EC 6.2.1.18]. Catalysed by citryl-CoA synthetase large subunit (ccsA, K15232); citryl-CoA synthetase small subunit (ccsB, K15233).
(13) (3S)-Citryl-CoA <=> Oxaloacetate + Acetyl-CoA. Reaction R00354: (3S)-Citryl-CoA <=> Acetyl-CoA + Oxaloacetate [EC 4.1.3.34]. Catalysed by citryl-CoA lyase (ccl, K15234).
Alternative to steps 12-13: Citrate <=> Acetyl-CoA. Reaction R00352: ATP + Citrate + CoA <=> ADP + Orthophosphate + Acetyl-CoA + Oxaloacetate [EC 2.3.3.8]. Catalysed by ATP citrate (pro-S)-lyase (ACLY, K01648); ATP-citrate lyase alpha-subunit (aclA, K15230); ATP-citrate lyase beta-subunit (aclB, K15231).

## 2-Oxocarboxylic acid chain extension, 2-oxoglutarate => 2-oxoadipate => 2-oxopimelate => 2-oxosuberate (module M00608)
(1) 2-Oxoglutarate + Acetyl-CoA <=> (R)-2-Hydroxybutane-1,2,4-tricarboxylate. Reaction R00271: Acetyl-CoA + H2O + 2-Oxoglutarate <=> (R)-2-Hydroxybutane-1,2,4-tricarboxylate + CoA [EC 2.3.3.14]. Catalysed by homocitrate synthase (LYS21, LYS20, K01655); methanogen homocitrate synthase (aksA, K10977).
(2) (R)-2-Hydroxybutane-1,2,4-tricarboxylate <=> (Z)-But-1-ene-1,2,4-tricarboxylate. Reaction R03444: (R)-2-Hydroxybutane-1,2,4-tricarboxylate <=> (Z)-But-1-ene-1,2,4-tricarboxylate + H2O [EC 4.2.1.114, 4.2.1.-]. Catalysed by methanogen homoaconitase large subunit (aksD, K16792); methanogen homoaconitase small subunit (aksE, K16793); homoaconitase (ACO2, K17450).
(3) (Z)-But-1-ene-1,2,4-tricarboxylate <=> Homoisocitrate. Reaction R04371: Homoisocitrate <=> (Z)-But-1-ene-1,2,4-tricarboxylate + H2O [EC 4.2.1.114, 4.2.1.36]. Catalysed by homoaconitate hydratase (LYS4, K01705); methanogen homoaconitase large subunit (aksD, K16792); methanogen homoaconitase small subunit (aksE, K16793).
Alternative to steps 2-3: Reaction R09720: (R)-2-Hydroxybutane-1,2,4-tricarboxylate <=> Homoisocitrate [EC 4.2.1.114]. Catalysed by methanogen homoaconitase large subunit (aksD, K16792); methanogen homoaconitase small subunit (aksE, K16793).
(4) Homoisocitrate <=> 2-Oxoadipate. Reaction R01934: Homoisocitrate + NAD+ <=> 2-Oxoadipate + CO2 + NADH + H+ [EC 1.1.1.286, 1.1.1.87]. Catalysed by homoisocitrate dehydrogenase (LYS12, K05824); methanogen homoisocitrate dehydrogenase (aksF, K10978); isocitrate--homoisocitrate dehydrogenase (HICDH, K17753).
(5) 2-Oxoadipate + Acetyl-CoA <=> (R)-(Homo)2-citrate. Reaction R08331: 2-Oxoadipate + Acetyl-CoA + H2O <=> (R)-(Homo)2-citrate + CoA [EC 2.3.3.-]. Catalysed by methanogen homocitrate synthase (aksA, K10977).
(6) (R)-(Homo)2-citrate <=> cis-(Homo)2-aconitate. Reaction R10392: (R)-(Homo)2-citrate <=> cis-(Homo)2-aconitate + H2O [EC 4.2.1.114]. Catalysed by methanogen homoaconitase large subunit (aksD, K16792); methanogen homoaconitase small subunit (aksE, K16793).
(7) cis-(Homo)2-aconitate <=> (-)-threo-Iso(homo)2-citrate. Reaction R10393: cis-(Homo)2-aconitate + H2O <=> (-)-threo-Iso(homo)2-citrate [EC 4.2.1.114]. Catalysed by methanogen homoaconitase large subunit (aksD, K16792); methanogen homoaconitase small subunit (aksE, K16793).
Alternative to steps 6-7: Reaction R10391: (R)-(Homo)2-citrate <=> (-)-threo-Iso(homo)2-citrate [EC 4.2.1.114]. Catalysed by methanogen homoaconitase large subunit (aksD, K16792); methanogen homoaconitase small subunit (aksE, K16793).
(8) (-)-threo-Iso(homo)2-citrate <=> 2-Oxopimelate. Reaction R08214: (-)-threo-Iso(homo)2-citrate + NAD+ <=> 2-Oxopimelate + CO2 + NADH + H+ [EC 1.1.1.-]. Catalysed by methanogen homoisocitrate dehydrogenase (aksF, K10978).
(9) 2-Oxopimelate + Acetyl-CoA <=> (R)-(Homo)3-citrate. Reaction R08332: 2-Oxopimelate + Acetyl-CoA + H2O <=> (R)-(Homo)3-citrate + CoA [EC 2.3.3.-]. Catalysed by methanogen homocitrate synthase (aksA, K10977).
(10) (R)-(Homo)3-citrate <=> cis-(Homo)3-aconitate. Reaction R10395: (R)-(Homo)3-citrate <=> cis-(Homo)3-aconitate + H2O [EC 4.2.1.114]. Catalysed by methanogen homoaconitase large subunit (aksD, K16792); methanogen homoaconitase small subunit (aksE, K16793).
(11) cis-(Homo)3-aconitate <=> (-)-threo-Iso(homo)3-citrate. Reaction R10396: cis-(Homo)3-aconitate + H2O <=> (-)-threo-Iso(homo)3-citrate [EC 4.2.1.114]. Catalysed by methanogen homoaconitase large subunit (aksD, K16792); methanogen homoaconitase small subunit (aksE, K16793).
Alternative to steps 10-11: Reaction R10394: (R)-(Homo)3-citrate <=> (-)-threo-Iso(homo)3-citrate [EC 4.2.1.114]. Catalysed by methanogen homoaconitase large subunit (aksD, K16792); methanogen homoaconitase small subunit (aksE, K16793).
(12) (-)-threo-Iso(homo)3-citrate <=> 2-Oxosuberate. Reaction R08215: (-)-threo-Iso(homo)3-citrate + NAD+ <=> 2-Oxosuberate + CO2 + NADH + H+ [EC 1.1.1.-]. Catalysed by methanogen homoisocitrate dehydrogenase (aksF, K10978).

## Ethylmalonyl pathway (module M00373)
(1) Acetyl-CoA <=> Acetoacetyl-CoA. Reaction R00238 (ACAT, fadA), as in step 16 of module M00375.
(2) Acetoacetyl-CoA <=> (R)-3-Hydroxybutanoyl-CoA. Reaction R01977: (R)-3-Hydroxybutanoyl-CoA + NADP+ <=> Acetoacetyl-CoA + NADPH + H+ [EC 1.1.1.36]. Catalysed by acetoacetyl-CoA reductase (phbB, K00023).
(3) (R)-3-Hydroxybutanoyl-CoA <=> Crotonoyl-CoA. Reaction R03027: (R)-3-Hydroxybutanoyl-CoA <=> Crotonoyl-CoA + H2O [EC 4.2.1.55]. Catalysed by 3-hydroxybutyryl-CoA dehydratase (croR, K17865).
(4) Crotonoyl-CoA <=> (2S)-Ethylmalonyl-CoA. Reaction R09291: (2S)-Ethylmalonyl-CoA + NADP+ <=> Crotonoyl-CoA + CO2 + NADPH + H+ [EC 1.3.1.85]. Catalysed by crotonyl-CoA carboxylase/reductase (ccr, K14446).
(5) Reaction R09979: (2S)-Ethylmalonyl-CoA <=> (2R)-Ethylmalonyl-CoA [EC 5.1.99.1]. Catalysed by methylmalonyl-CoA/ethylmalonyl-CoA epimerase (MCEE, epi, K05606).
(6) Reaction R09292: (2R)-Ethylmalonyl-CoA <=> (2S)-Methylsuccinyl-CoA [EC 5.4.99.63]. Catalysed by ethylmalonyl-CoA mutase (ecm, K14447).
(7) (2S)-Methylsuccinyl-CoA <=> 2-Methylfumaryl-CoA. Reaction R09293: (2S)-Methylsuccinyl-CoA + Electron-transferring flavoprotein <=> 2-Methylfumaryl-CoA + Reduced electron-transferring flavoprotein [EC 1.3.8.12]. Catalysed by (2S)-methylsuccinyl-CoA dehydrogenase (mcd, K14448).
(8) 2-Methylfumaryl-CoA <=> L-erythro-3-Methylmalyl-CoA. Reaction R05076 (mch), as in step 16 of module M00376.
(9) L-erythro-3-Methylmalyl-CoA <=> Propanoyl-CoA + Glyoxylate. Reaction R00934 (mcl), as in step 15 of module M00376.
(10) Glyoxylate <=> L-Malyl-CoA. Reaction R00473 (mcl, aceB), as in step 14 of module M00376.
(11) L-Malyl-CoA <=> (S)-Malate. Reaction R10612: L-Malyl-CoA + H2O <=> (S)-Malate + CoA [EC 3.1.2.30]. Catalysed by (3S)-malyl-CoA thioesterase (mcl2, K14451); bifunctional (S)-malyl-CoA lyase/thioesterase (aceB, K19282).
(12) From the product of step 9: Propanoyl-CoA <=> (S)-Methylmalonyl-CoA. Reaction R01859 (acetyl-CoA/propionyl-CoA carboxylase, PCCA, PCCB, bccA, biotin carboxyl carrier protein, propionyl-CoA carboxylase, accD6, pccB, pccX, accD5, accE5), as in step 7 of module M00376.
(13) (S)-Methylmalonyl-CoA <=> (R)-Methylmalonyl-CoA. Reaction R02765 (MCEE), as in step 8 of module M00376.
(14) (R)-Methylmalonyl-CoA <=> Succinyl-CoA. Reaction R00833 (MUT, mcmA1, mcmA2), as in step 9 of module M00376.

## Methylaspartate cycle (module M00740)
(1) Oxaloacetate + Acetyl-CoA <=> Citrate. Reaction R00351: Citrate + CoA <=> Acetyl-CoA + H2O + Oxaloacetate [EC 2.3.3.1, 2.3.3.16, 2.3.3.3, 2.3.3.5]. Catalysed by citrate synthase (CS, gltA, K01647); 2-methylcitrate synthase (prpC, K01659); citrate (Re)-synthase (K05942); 2-methylcitrate synthase (MCSA, K27797).
(2) Citrate <=> cis-Aconitate. Reaction R01325 (ACO, acnB, acnA), as in step 11 of module M00173.
(3) cis-Aconitate <=> Isocitrate. Reaction R01900 (ACO, acnB, acnA), as in step 10 of module M00173.
